Lysosomes function as an intracellular signal transduction platform
The role of lysosomes in cancer development and progression. Tao Tang, et al. Cell Biosci. 2020;10:131. PMC7677787, F2

Lysosomes function as an intracellular signal transduction platform. The combination of growth factors and RTKs can activate the PI3K/AKT signaling pathway and negatively regulate TSC1/2, promoting Rheb to become GTP loaded, which can activate mTORC1. Rag GTPases are localized to lysosomes by Ragulator. When nutrients are lacking, mTORC1 is inactive in the cytoplasm, RagA/B is GDP loaded, RagC/D is GTP loaded, and Rag GTPases cannot bind to mTORC1. GATOR1 is a GAP for RagA/B, and its activity can be antagonized by GATOR2. Sestrin, CASTOR, and SAMTOR can sense Leu, Arg and SAM and interact with GATOR1/GATOR2. KICSTOR mediates GATOR1 recruitment to lysosomes and allows RagA/B to become GTP loaded and bind to mTORC1. Then, GTP-loaded Rheb unlocks mTORC1 kinase activity at the lysosome. Moreover, ligands binding to RTKs (e.g., EGFR) can recruit Grb2, which binds to Cbl. RTKs can be ubiquitinated by Cbl and trafficked to lysosomes for degradation

Candidate Homo sapiens genes, from OCR of the figure and alias matching: GRB2, CBL, TSC2, TSC1, RHEB
Candidate Mus musculus genes, from OCR of the figure and alias matching: Grb2, Cbl, Tsc2, Tsc1, Rheb
